Organism: Mus musculus
Assembly: Heterotrimer

Components:
- Prkag1 (5'-AMP-activated protein kinase subunit gamma-1, UniProt O54950), 1 copy
- Prkaa1 (5'-AMP-activated protein kinase catalytic subunit alpha-1, UniProt Q5EG47), 1 copy
- Prkab1 (5'-AMP-activated protein kinase subunit beta-1, UniProt Q9R078), 1 copy

EC: 2.7.11.1, 2.7.11.26, 2.7.11.27, 2.7.11.31
Rhea reactions: RHEA:46608, RHEA:20333, RHEA:23172, RHEA:12801
Evidence: biological system reconstruction evidence based on orthology evidence used in manual assertion (ECO:0005544)
References: PMID 30423971

Complex: AMPK complex, alpha1-beta1-gamma1 variant
Complex Portal accession: CPX-5698
Also called: reference AMPK complex; AMP-activated protein kinase complex

Energy sensor serine/threonine kinase that plays a key role in regulating cellular energy metabolism. Energy stress manifests as a drop in the ratio of adenosine triphosphate (ATP) to AMP/ADP, which activates AMPK's kinase activity, allowing it to upregulate ATP-generating catabolic pathways and to reduce energy-consuming catabolic pathways and cellular programs: inhibits protein, carbohydrate and lipid biosynthesis, as well as cell growth and proliferation. AMPK acts via direct phosphorylation of metabolic enzymes, and by longer-term effects via phosphorylation of transcription regulators.

Properties: Heterotrimer consisting of a catalytic alpha-subunit (Prkaa1 or Prkaa2), a scaffolding beta-subunit (Prkab1 or Prkab2) and a regulatory gamma-subunit (Prkag1, Prkag2 or Prkag3) subunits. The beta scaffolding subunit mediates AMPK assembly by bridging alpha and gamma subunits. Alterations in AMP/ATP ratio are sensed by the gamma subunit through four cystathionine beta-synthase (CBS) motifs forming three AMP binding sites, two of which are exchangeable with ATP. The alpha catalytic subunit contains an N-terminal Ser/Thr kinase domain (KD), a putative autoinhibitory domain (AID) and a C-terminal region required for beta subunit binding. AMPK is activated (∼1000-fold) via phosphorylation of a conserved threonine in the activation loop of the KD by upstream protein kinases.

Gene Ontology: AMP-activated protein kinase activity (GO:0004679); cellular response to nutrient levels (GO:0031669); ATP binding (GO:0005524); nucleotide-activated protein kinase complex (GO:0031588)